CMP catabolic process (Mouse)
GO-CAM causal activity model. Organism: Mus musculus.
Gene products: Cda, Dpyd, Dpys, Nt5c3, Upb1, Upp1, Upp2

Activities:
1. 5'-nucleotidase activity, enabled by Nt5c3 [PMID 22925580]
   occurs in: cytosol [GO_REF:0000008]
   part of: CMP catabolic process [PMID 22925580]
   provides input for step 2 (Cda cytidine deaminase activity) [GO_REF:0000008]

2. cytidine deaminase activity, enabled by Cda [GO_REF:0000008]
   occurs in: cytosol [GO_REF:0000008]
   part of: CMP catabolic process [GO_REF:0000008]
   provides input for step 4 (Upp1 uridine phosphorylase activity); step 3 (Upp2 uridine phosphorylase activity)

3. uridine phosphorylase activity, enabled by Upp2 [PMID 14715930]
   part of: CMP catabolic process [PMID 14715930]
   provides input for step 5 (Dpyd dihydropyrimidine dehydrogenase (NADP+) activity)

4. uridine phosphorylase activity, enabled by Upp1 [PMID 7744869]
   part of: CMP catabolic process [PMID 14715930]
   provides input for step 5 (Dpyd dihydropyrimidine dehydrogenase (NADP+) activity)

5. dihydropyrimidine dehydrogenase (NADP+) activity, enabled by Dpyd [PMID 5472365]
   part of: CMP catabolic process [PMID 5472365]
   provides input for step 6 (Dpys dihydropyrimidinase activity)

6. dihydropyrimidinase activity, enabled by Dpys [PMID 5472365]
   part of: CMP catabolic process [PMID 5472365]
   provides input for step 7 (Upb1 beta-ureidopropionase activity)

7. beta-ureidopropionase activity, enabled by Upb1 [PMID 5472365]
   part of: CMP catabolic process [PMID 5472365]